Diseases of the neuronal system

Organism: Homo sapiens
Source: Reactome R-HSA-9675143

Diseases of the neuronal system can affect sensory cells and transmission of signals between sensory cells and sensory neurons (Martemyanov and Sampath 2017), transmission of signals across electrical and chemical synapses in the nervous system (Picconi et al. 2012, Yin et al. 2012, Kida and Kato 2015), and transmission of signals between motor neurons and muscle cells (Sine 2012, Engel et al. 2015).
We have so far annotated diseases of visual phototransduction due to retinal degeneration caused by defects in the genes involved in the retinoid cycle (Travis et al. 2007, Palczewski 2010, Fletcher et al. 2011, den Hollander et al. 2008).
Evidence (PubMed): 20435355, 25792100, 16968212, 28715957, 22811427, 22351070, 21377628, 25732153, 18632300, 22351072

Parent pathway: Disease
Sub-pathways:
- Diseases associated with visual transduction

Participating genes (sub-pathways included) (13): ABCA4, LRAT, NAPEPLD, OPN1LW, OPN1MW, OPN1SW, RBP1, RBP4, RDH12, RDH5, RLBP1, STRA6, TTR